Regulon: IscR regulon
Species: Klebsiella pneumoniae subsp. pneumoniae MGH 78578
Database: RegPrecise 3
Biological process: Iron-sulfur cluster biogenesis
Effector: Iron-sulfur cluster redox state
Regulator family: Rrf2
Regulator locus tag: KPN_02863
Regulog: IscR - Enterobacteriales
Regulator type: Transcription factor
Regulation mode: activator (repressor)
Size: 10 genes in 3 operons
Method: comparative genomics reconstruction; positions are relative to the first gene's start codon

Regulated operons:
- nfuA. Site: ATAACCCAGTAAAATAGTCAACTAT at -37 (score 6.5). Genes: nfuA (KPN_03784): NfuA Fe-S protein maturation.
- erpA. Site: ATACTTGAACGATTTACCAGGGTAT at -89 (score 4.7). Genes: erpA (KPN_00171): ErpA, essential respiratory protein A / probable iron binding protein from the HesB_IscA_SufA family.
- iscR-iscS-iscU-iscA-hscB-hscA-fdx-yfhJ. Sites: ATACCTGACTAAAACAGTCAAGTAA at -127 (score 6.8); ATAGTTGACCAAATTACTCGGGAAT at -102 (score 6.1). Genes: iscR (KPN_02863): Iron-sulfur cluster regulator IscR; iscS (KPN_02862): Cysteine desulfurase (EC 2.8.1.7), IscS subfamily; iscU (KPN_02861): Iron-sulfur cluster assembly scaffold protein IscU; iscA (KPN_02860): Iron binding protein IscA for iron-sulfur cluster assembly; hscB (KPN_02859): co-chaperone protein HscB; hscA (KPN_02858): Chaperone protein HscA; fdx (KPN_02857): ferredoxin, 2Fe-2S type, ISC system; yfhJ (KPN_02856): putative Fe-S cluster assembly protein.
